# The Putative Uncharacterized Transporter-1 (PUT1) Family (TC 9.B.175)

Transporter Classification Database family. Class 9: Incompletely Characterized Transport Systems; subclass 9.B: Putative transport proteins.

The proteins of the PUT1 family havee about 250 aas and 6 putative TMSs. Nothing is known about their functions.